Microbial aromatic degradation pathways involving protocatechuate, homogentisate, catechol and phenylacetate pathways
Structural basis for differentiation between two classes of thiolase: Degradative vs biosynthetic thiolase. Sukritee Bhaskar, et al. J Struct Biol X. 2020;4:100018. PMC7337054, F1

Schematic representation of the microbial aromatic degradation pathways involving protocatechuate, homogentisate, catechol and phenylacetate pathways. The catechol and protocatechuate pathways combine to form the β-ketoadipate pathway, which is preceded by the thiolase PcaF in the last step.

Possible Homo sapiens genes, matched automatically to the figure's text: KAT2B
